L3MBTL1: pathway-derived functional interactions
Reactome functional interaction network. Organism: Homo sapiens.

L3MBTL1 is functionally linked, without direction, to [same complex, shared input] TP53.